Reactions and enzymes of one metabolic pathway
- glyoxylate reductase (EC 1.1.1.26) [Saccharomyces cerevisiae S288C GOR1]; L-lactate dehydrogenase (EC 1.1.1.27) [Homo sapiens LDHAL6A, LDHAL6B, LDHA, LDHB, LDHC; Mus musculus Ldha, Ldhb, Ldhc; Bacillus subtilis subsp. subtilis str. 168 ldh]; D-lactate dehydrogenase (EC 1.1.1.28) [Escherichia coli K-12 ldhA]; glycerate dehydrogenase (EC 1.1.1.29) [Arabidopsis thaliana HPR]; glyoxylate reductase (NADP+) (EC 1.1.1.79) [Homo sapiens GRHPR; Mus musculus Grhpr; Saccharomyces cerevisiae S288C GOR1; Escherichia coli K-12 ghrA, ghrB; Arabidopsis thaliana GLYR1, GLYR2, HPR2, HPR3]; glycerol-3-phosphate dehydrogenase (NAD+) (EC 1.1.1.8) [Homo sapiens GPD1L, GPD1; Mus musculus Gpd1l, Gpd1; Saccharomyces cerevisiae S288C GPD1, GPD2; Arabidopsis thaliana DHAPRD, GLY1, At3g07690, GPDHC1]; hydroxypyruvate reductase (EC 1.1.1.81) [Homo sapiens GRHPR; Mus musculus Grhpr; Saccharomyces cerevisiae S288C GOR1; Escherichia coli K-12 ghrA, ghrB; Arabidopsis thaliana HPR2, HPR3]; oxaloglycolate reductase (decarboxylating) (EC 1.1.1.92); glycolate dehydrogenase (EC 1.1.99.14) [Escherichia coli K-12 glcD, glcE, glcF; Bacillus subtilis subsp. subtilis str. 168 glcD, glcF]: glycolate + NAD+ = glyoxylate + NADH + H+
   note: natural substrates
   ids: KEGG R00717; MetaCyc GLYCOLATE-REDUCTASE-RXN,RXN-23229_WOP; SABIO-RK 425; BRENDA BR29285
- aldose reductase (EC 1.1.1.21) [Homo sapiens AKR1B1; Mus musculus Akr1b7, Akr1b8, Akr1b1; Saccharomyces cerevisiae S288C GRE3]; gluconate 2-dehydrogenase (EC 1.1.1.215) [Escherichia coli K-12 ghrB; Bacillus subtilis subsp. subtilis str. 168 yvcT]; hydroxyphenylpyruvate reductase (EC 1.1.1.237) [Escherichia coli K-12 hcxB]; glyoxylate reductase (EC 1.1.1.26) [Saccharomyces cerevisiae S288C GOR1]; glyoxylate reductase (NADP+) (EC 1.1.1.79) [Homo sapiens GRHPR; Mus musculus Grhpr; Saccharomyces cerevisiae S288C GOR1; Escherichia coli K-12 ghrA, ghrB; Arabidopsis thaliana GLYR1, GLYR2, HPR2, HPR3]; hydroxypyruvate reductase (EC 1.1.1.81) [Homo sapiens GRHPR; Mus musculus Grhpr; Saccharomyces cerevisiae S288C GOR1; Escherichia coli K-12 ghrA, ghrB; Arabidopsis thaliana HPR2, HPR3]; oxaloglycolate reductase (decarboxylating) (EC 1.1.1.92): glycolate + NADP+ = glyoxylate + NADPH + H+
   note: natural substrates
   ids: KEGG R00465; MetaCyc GLYOXYLATE-REDUCTASE-NADP+-RXN,RXN-23229; SABIO-RK 159; BRENDA BR29338
- (S)-2-hydroxy-acid oxidase (EC 1.1.3.15) [Homo sapiens HAO1, HAO2; Mus musculus Hao1, Hao2; Arabidopsis thaliana GLO1, GLO2, GLO5, GLO4, GLO3]; glycolate dehydrogenase (EC 1.1.99.14) [Escherichia coli K-12 glcD, glcE, glcF; Bacillus subtilis subsp. subtilis str. 168 glcD, glcF]: glycolate + acceptor = glyoxylate + reduced acceptor
   note: natural substrates
   ids: KEGG R00476; MetaCyc GLYCOLATEDEHYDRO-RXN; SABIO-RK 908; BRENDA BR33706
- glycerate 2-kinase (EC 2.7.1.165) [Escherichia coli K-12 garK]; glycerate 3-kinase (EC 2.7.1.31) [Homo sapiens GLYCTK; Mus musculus Glyctk; Escherichia coli K-12 glxK; Arabidopsis thaliana GLYK; Bacillus subtilis subsp. subtilis str. 168 glxK]: ATP + D-glycerate = ADP + 3-phospho-D-glycerate
   note: natural substrates
   ids: KEGG R01514; MetaCyc GLY3KIN-RXN; SABIO-RK 428; BRENDA BR47771,BS370516,BS396474
- glucosyl-3-phosphoglycerate synthase (EC 2.4.1.266): NDP-glucose + 3-phospho-D-glycerate = NDP + 2-O-(alpha-D-glucopyranosyl)-3-phospho-D-glycerate
   note: natural substrates, nucleotide
   ids: MetaCyc RXN-8851; BRENDA BR49464
- tartronate-semialdehyde synthase (EC 4.1.1.47) [Escherichia coli K-12 gcl]: 2 glyoxylate = 2-hydroxy-3-oxopropanoate + CO2
   note: natural substrates
   ids: KEGG R00013; MetaCyc GLYOCARBOLIG-RXN; BRENDA BR306
- glucosyl-3-phosphoglycerate phosphatase (EC 3.1.3.85): 2-O-(alpha-D-glucopyranosyl)-3-phospho-D-glycerate + H2O = 2-O-(alpha-D-glucopyranosyl)-D-glycerate + phosphate
   note: natural substrates
   ids: MetaCyc RXN-8852; BRENDA BR49486
Gene names in square brackets are Swiss-Prot proteins with that EC number.

Pathway: glycolate and glyoxylate degradation (BRENDA pathway; reactions matched in BKMS-react)